Automatic matches of the figure's words to Homo sapiens gene names (unchecked): ARG1, CD163, SRA1, IL1B

Caption: Phenotype change of microglia in neurodegenerative disorders. In response to neuronal damage, signals mediated from neurons, such as neurotransmitter or amyloid-β (Aβ), act as “on” or “off” signals for microglial activation. In response to “on” signals, there can be the alteration of its phenotype into two distinct states—M1: classically active state and M2: alternative active state. In the M1 state, microglia express iNOS and MHC II, activating the NF-κB pathway to produce several pro-inflammatory cytokines, such as tumor necrosis factor-α (TNF-α), IL-1β, IL-6, IL-12 and IL-23, and generate ROS and NO, which subsequently induce immune stimulation, neuroinflammation, block of axonal remodeling and prevent neurogenesis. Unlike the M1 active state, the M2 or alternative active state mediate neuroprotection through Aβ phagocytosis and clearance, modulate neuronal regeneration, and releases arginase 1 (Arg1) for tissue remodeling, wound healing and debris clearance through releasing M2 markers, Arg1, found in inflammatory zone 1 (FIZZ1), chitinase-like protein 1 (Ym1), triggering receptor also expressed on myeloid cells (TREM), CD163, CD301, CD206 and IL-1 receptor antagonist (IL-1Ra) and also expressing other markers, such as scavenger receptor class A1 (SR-A1), scavenger receptor class B1 (SR-B1) and sphingosine kinase (Sphk).
Paper: Importance of GPCR-Mediated Microglial Activation in Alzheimer’s Disease. Md. Ezazul Haque, et al. Front Cell Neurosci. 2018;12:258. PMC6110855, F1
Pathway figure: Phenotype change of microglia in neurodegenerative disorders
